# GUCA1B (guanylate cyclase activator 1B)

Organism: Homo sapiens
Source: PhosphoSitePlus regulatory sites

Modified sites with a known effect (1):
- S197 phosphorylation: LAQQRRKsAMF____ | function: intracellular localization | note: phosphomimetic S201 is suffcient to retain GCAP2 at inner rod segments | PMID 29440717

Protein type: Calcium-binding
UniProt: Q9UMX6
